Pyrimidine Ribonucleoside Degradation (MetaCyc pathway class)

ModelSEED biochemistry holds 17 reactions in this class.

Broader classes: Pyrimidine Nucleotide Degradation; Nucleoside and Nucleotide Degradation; Degradation/Utilization/Assimilation

Narrower classes: UTP and CTP Dephosphorylation

Pathways whose reactions all fall in this class (7):
- pyrimidine ribonucleosides degradation (2 reactions)
- pyrimidine ribonucleosides salvage II (4 reactions)
- pyrimidine ribonucleosides salvage III (4 reactions)
- superpathway of pyrimidine ribonucleosides degradation (5 reactions)
- uracil degradation I (reductive) (3 reactions)
- UTP and CTP dephosphorylation I (5 reactions)
- UTP and CTP dephosphorylation II (3 reactions)